Cacodylate (cpd13054) in ModelSEED biochemistry

formula C2H6AsO2, charge -1, mass 137.0; SMILES C[As](C)(=O)[O-]; InChIKey OGGXGZAMXPVRFZ-UHFFFAOYSA-M

Synonyms: CACODYLATE ION; DMA; DMA(V); DMAV; Dimethylarsinate; Kakodylat; Me2AsO2(-); [As(CH3)2O2](-)

KEGG C07308; MetaCyc CPD-24362, DIMETHYLARSINATE; ChEBI 16223

Formed in:
- S-Adenosyl-L-methionine + Methylarsonite <=> S-Adenosyl-homocysteine + 2 H+ + Cacodylate (rxn06966, EC 2.1.1.137)
- Cacodylate [outside] <=> Cacodylate [inside] (rxn58773)
- O2 + 2 DMAIII <=> 2 H+ + 2 Cacodylate (rxn59879)
- Cacodylate <=> Cacodylate (rxn60788)
Consumed in:
- 3 H+ + Cacodylate => H2O + DMAIII (rxn24216)
- H+ + Cacodylate + Donor-H2 <=> H2O + Acceptor + DMAIII (rxn46284)
- H+ + H2S + Cacodylate => H2O + dimethylmonothioarsinic acid (rxn60080)